Relations of Homo sapiens VIM in PhosphoSitePlus, through Pathway Commons

VIM has its phosphorylation controlled by AKT1 [PMID 11895474, 14762106, 16140754, 16674116, 17024653, 17287340 and 39 more]; AURKB [PMID 11895474, 12458200, 12553669, 14722118, 14762106, 15676024 and 34 more]; CAMK2A [PMID 9794428, 16140754, 16674116, 18056432, 18653473, 18669648 and 22 more]; CDK1 [PMID 7983050, 15766329, 16140754, 16565220, 16629900, 16674116 and 79 more]; CDK5 [PMID 7983050, 15766329, 16140754, 16565220, 16629900, 16674116 and 77 more]; MOS [PMID 14762106, 17024653, 17287340, 17924679, 18669648, 18691976 and 35 more]; PAK1 [PMID 7983050, 15766329, 16140754, 16565220, 16629900, 16674116 and 77 more]; PLK1 [PMID 7983050, 9794428, 14762106, 15766329, 16140754, 16565220 and 90 more]; PRKACA [PMID 9565595, 11895474, 12553669, 14722118, 14762106, 15676024 and 67 more]; PRKCA [PMID 14762106, 18212344, 18669648, 19291697, 19664995, 20068231 and 17 more]; PRKCI [PMID 7983050, 11895474, 14762106, 15766329, 16140754, 16565220 and 88 more]; PRKCZ [PMID 7983050, 11895474, 14762106, 15766329, 16140754, 16565220 and 88 more]; PRKDC [PMID 7983050, 14762106, 15766329, 16140754, 16565220, 16629900 and 86 more]; ROCK1 [PMID 9565595, 14762106, 15676024, 16674116, 18653473, 18669648 and 25 more]; ROCK2 [PMID 9565595, 14762106, 15676024, 16674116, 18653473, 18669648 and 25 more].
VIM has its state changed by AKT1 [PMID 11423904, 11895474, 14762106, 16140754, 16674116, 17024653 and 40 more]; CAMK2A [PMID 1309948, 2457808, 2844759, 5961668, 6218823, 8107964 and 78 more].